# hsa-miR-548y

Organism: Homo sapiens
Source: miRTarBase
Content: experimentally tested microRNA to target interactions; genes are those of the organism named

Weak evidence from HITS-CLIP, PMID 19536157 (4):
RYBP, SDAD1, SETD7, ZBTB37

Weak evidence from HITS-CLIP, PMID 23313552 (5):
ITGB8 MKI67 SLC43A3 AQP3 PCGF5

Weak evidence from HITS-CLIP, PMID 23706177 (1):
MTHFD1

Weak evidence from HITS-CLIP, PMID 23824327 (7):
EBNA1BP2, CTCFL, PLEKHG7, PRKG2, LYRM2, CLDN16, KDM5A

Weak evidence from HITS-CLIP, PMID 24906430 (1):
- SMIM15 (small integral membrane protein 15)

Weak evidence from HITS-CLIP, PMID 27418678 (3):
AKAP11, MYO18A, ZNF395

Weak evidence from PAR-CLIP, PMID 20371350 (31):
- BACH1 (BTB domain and CNC homolog 1)
- BBS10 (Bardet-Biedl syndrome 10)
- BMI1 (BMI1 proto-oncogene, polycomb ring finger)
- CBX3 (chromobox 3)
- CCDC80 (coiled-coil domain containing 80)
- CLDN12 (claudin 12)
- COMMD3-BMI1 (COMMD3-BMI1 readthrough)
- FOXK1 (forkhead box K1)
- GRPEL2 (GrpE like 2, mitochondrial)
- HSP90AA1 (heat shock protein 90 alpha family class A member 1)
- KHSRP (KH-type splicing regulatory protein)
- KIAA1586 (KIAA1586)
- KIF3A (kinesin family member 3A)
- LEPROT (leptin receptor overlapping transcript)
- MAP2K1 (mitogen-activated protein kinase kinase 1)
- MPZL1 (myelin protein zero like 1)
- MSANTD4 (Myb/SANT DNA binding domain containing 4 with coiled-coils)
- NHS (NHS actin remodeling regulator)
- PLAGL2 (PLAG1 like zinc finger 2)
- PRRC1 (proline rich coiled-coil 1)
- RAB8B (RAB8B, member RAS oncogene family)
- RCC2 (regulator of chromosome condensation 2)
- SLC67A2 (solute carrier family 67 member 2)
- TBC1D13 (TBC1 domain family member 13)
- THRAP3 (thyroid hormone receptor associated protein 3)
- TNIP2 (TNFAIP3 interacting protein 2)
- VDAC2 (voltage dependent anion channel 2)
- YAP1 (Yes1 associated transcriptional regulator)
- ZBTB43 (zinc finger and BTB domain containing 43)
- ZNF724 (zinc finger protein 724)
- ZWINT (ZW10 interacting kinetochore protein)

Weak evidence from PAR-CLIP, PMID 21572407 (51):
- ABHD5 (abhydrolase domain containing 5, lysophosphatidic acid acyltransferase)
- ACSM2B (acyl-CoA synthetase medium chain family member 2B)
- ANGPTL3 (angiopoietin like 3)
- ATP5MC3 (ATP synthase membrane subunit c locus 3)
- CHEK2 (checkpoint kinase 2)
- CRNKL1 (crooked neck pre-mRNA splicing factor 1)
- DR1 (down-regulator of transcription 1)
- ENPP5 (ectonucleotide pyrophosphatase/phosphodiesterase family member 5)
- ESYT1 (extended synaptotagmin 1)
- FAM135A (family with sequence similarity 135 member A)
- FAM53C (family with sequence similarity 53 member C)
- FOXN2 (forkhead box N2)
- G3BP1 (G3BP stress granule assembly factor 1)
- GIMAP4 (GTPase, IMAP family member 4)
- GPC4 (glypican 4)
- GPR27 (G protein-coupled receptor 27)
- H2BC5 (H2B clustered histone 5)
- HMGN2 (high mobility group nucleosomal binding domain 2)
- HOXA13 (homeobox A13)
- HPRT1 (hypoxanthine phosphoribosyltransferase 1)
- KATNAL1 (katanin catalytic subunit A1 like 1)
- KLF7 (KLF transcription factor 7)
- KLHL28 (kelch like family member 28)
- KLRC3 (killer cell lectin like receptor C3)
- KPNA1 (karyopherin subunit alpha 1)
- LIPA (lipase A, lysosomal acid type)
- MAP2K4 (mitogen-activated protein kinase kinase 4)
- METTL8 (methyltransferase 8, tRNA N3-cytidine)
- MKLN1 (muskelin 1)
- PARP15 (poly(ADP-ribose) polymerase family member 15)
- PCMTD1 (protein-L-isoaspartate (D-aspartate) O-methyltransferase domain containing 1)
- PDE12 (phosphodiesterase 12)
- PEX7 (peroxisomal biogenesis factor 7)
- PRELID1 (PRELI domain containing 1)
- PTBP1 (polypyrimidine tract binding protein 1)
- PTP4A1 (protein tyrosine phosphatase 4A1)
- RGPD4 (RANBP2 like and GRIP domain containing 4)
- RPL7L1 (ribosomal protein L7 like 1)
- SH3BGRL (SH3 domain binding glutamate rich protein like)
- SIK1 (salt inducible kinase 1)
- SIX4 (SIX homeobox 4)
- SLC35D4 (solute carrier family 35 member D4)
- SLC5A3 (solute carrier family 5 member 3)
- SPC25 (SPC25 component of NDC80 kinetochore complex)
- SPCS3 (signal peptidase complex subunit 3)
- SYNCRIP (synaptotagmin binding cytoplasmic RNA interacting protein)
- UBE2D2 (ubiquitin conjugating enzyme E2 D2)
- UBE2H (ubiquitin conjugating enzyme E2 H)
- WBP4 (WW domain binding protein 4)
- XIAP (X-linked inhibitor of apoptosis)
- XKR9 (XK related 9)

Weak evidence from PAR-CLIP, PMID 22012620 (16):
ARL13B, CCNB1, CSE1L, EFNA5, ETNK1, FRY, GDE1, HMBOX1, IKZF5, PAFAH1B2, PANX1, RAB32, RBM4B, SHISA9, SLC9A4, TMEM41B

Weak evidence from PAR-CLIP, PMID 22100165 (17):
FEM1C, GTF2H5, MCC, MRPS5, NECTIN3, NEK7, PLET1, PRPS1L1, PTCHD1, SAMD8, SEM1, TM6SF1, VLDLR, ZDHHC21, ZNF207, ZNF562, ZNRF2

Weak evidence from PAR-CLIP, PMID 22291592 (1):
ZBTB20

Weak evidence from PAR-CLIP, PMID 23446348 (16):
- ACTN4 (actinin alpha 4)
- ANP32B (acidic nuclear phosphoprotein 32 family member B)
- BRIX1 (biogenesis of ribosomes BRX1)
- CYP20A1 (cytochrome P450 family 20 subfamily A member 1)
- DDIT4 (DNA damage inducible transcript 4)
- GRM5 (glutamate metabotropic receptor 5)
- LRRC55 (leucine rich repeat containing 55)
- MTHFD2 (methylenetetrahydrofolate dehydrogenase (NADP+ dependent) 2, methenyltetrahydrofolate cyclohydrolase)
- NPM3 (nucleophosmin/nucleoplasmin 3)
- POLR1B (RNA polymerase I subunit B)
- RSBN1 (round spermatid basic protein 1)
- TM9SF3 (transmembrane 9 superfamily member 3)
- TRA2B (transformer 2 beta homolog)
- YOD1 (YOD1 deubiquitinase)
- ZNF154 (zinc finger protein 154)
- ZNF711 (ZFX family zinc finger ZNF711)

Weak evidence from PAR-CLIP, PMID 23592263 (20):
CEP120, ALG9, GTPBP2, ERH, XRCC6, YWHAE, MDFIC, PEG10, DDB1, ANKEF1, KLHL11, IPMK, MTMR6, AGO2, SMAD5, PHB2, KIF2C, IL6ST, ZBTB38, FAM3C

Weak evidence from PAR-CLIP, PMID 24398324 (14):
CAPZA1, CDC50B, CDK4, CELSR3, CLIP1, INHBA, PTBP2, SMG1, SPPL2A, SPRYD4, SVOP, TRIM37, UBE2D1, USP53

Weak evidence from PAR-CLIP, PMID 26701625 (6):
NACC2 PKD1 PPP1R18 PTPN1 SDE2 UHMK1

Weak evidence from PAR-CLIP, PMID 27292025 (6):
CD47, CDKL2, RBMS2, RDH11, TPRA1, ZMPSTE24
